Target: PSMD4
Organism: Homo sapiens
Identifier: P55036
Protein name: 26S proteasome non-ATPase regulatory subunit 4

Regulation collected from pathway and interaction resources:
- UBE3A (Ubiquitin-protein ligase E3A) inhibits PSMD4 [HINT, IntAct, SIGNOR, Wang; PMID 19240029, 22350919, 24743594, 25633294, 29426014, 30257870, 32157086, 32246052, 32545848, 33961781, 21653829]
- PRKN (E3 ubiquitin-protein ligase parkin) inhibits PSMD4 [BioGRID, HINT, Lit-BM-17, SIGNOR, SPIKE; PMID 19875440, 21348451, 12634850, 19240029, 22350919, 22517668, 23861750, 20810900, 23503661, 15194120]
- STUB1 (E3 ubiquitin-protein ligase CHIP) inhibits PSMD4 [HINT, HPRD, SIGNOR; PMID 11146632, 19240029, 21855799, 22350919, 32723828]
- NEDD4 (E3 ubiquitin-protein ligase NEDD4) inhibits PSMD4 [BioGRID, HINT, SIGNOR; PMID 26205498, 19240029, 22350919, 30287686]
- SIAH2 (E3 ubiquitin-protein ligase SIAH2) inhibits PSMD4 [HINT, SIGNOR; PMID 19240029, 22350919]
- TRIM63 (E3 ubiquitin-protein ligase TRIM63) inhibits PSMD4 [HINT, SIGNOR; PMID 19240029, 22350919]
- ANAPC1+ANAPC10+ANAPC11+ANAPC13+ANAPC2+ANAPC4+ANAPC5+ANAPC7+CDC16+CDC23+CDC26+CDC27 complex inhibits PSMD4 [SIGNOR; PMID 19240029]
- ATM (Serine-protein kinase ATM) acts on PSMD4 [SPIKE; PMID 17525332]
- ATR (Serine/threonine-protein kinase ATR) acts on PSMD4 [SPIKE; PMID 18077418]
- BTRC+CUL1+SKP1 complex inhibits PSMD4 [SIGNOR; PMID 19240029]
- Signalling regulators without a cited paper, each inhibits PSMD4: SNCA [Wang]
- CTNNB1 (Catenin beta-1) induces transcription of PSMD4 [NTNU.Curated; PMID 17459097]
- FOXP3 (Forkhead box protein P3) regulates transcription of PSMD4 [HTRIdb; PMID 20554955]
- LEF1 (Lymphoid enhancer-binding factor 1) induces transcription of PSMD4 [ExTRI, NTNU.Curated; PMID 17459097]
- Small molecules without a cited paper, each acts on PSMD4: 11556711, 135565082, 25183872, 387447 [CancerDrugsDB]
- Polyubiquitination at Lys74 by TRIM63 [SIGNOR; PMID 19240029]; UBE3A [SIGNOR; PMID 19240029]
- Polyubiquitination at Lys122 by TRIM63 [SIGNOR; PMID 19240029]; UBE3A [SIGNOR; PMID 19240029]
- Polyubiquitination at Lys126 by UBE3A [SIGNOR; PMID 19240029]
- Polyubiquitination at Lys135 by UBE3A [SIGNOR; PMID 19240029]
- Polyubiquitination at Lys262 by TRIM63 [SIGNOR; PMID 19240029]; UBE3A [SIGNOR; PMID 19240029]
- Polyubiquitination at Lys365 by TRIM63 [SIGNOR; PMID 19240029]; UBE3A [SIGNOR; PMID 19240029]
- Binding partners, no direction known: ADRM1 [HINT, HPRD, IntAct, SPIKE, Wang; PMID 16990800, 24429290, 33961781, 17139257]; CAMK2A [Cui2007, Wang]; CFTR [HINT, IntAct; PMID 26618866, 35156780]; FHL2 [Cui2007, Wang]; FZD5 [Cui2007, Wang]; FZD8 [Cui2007, Wang]; ID1 [BioGRID, Cui2007, HINT, HPRD, Lit-BM-17, NetPath, SPIKE, Wang; PMID 17891176, 9235903]; MYOD1 [Cui2007, HPRD, Lit-BM-17, NetPath, SPIKE, Wang; PMID 9235903]; NEDD8 [HINT, HPRD; PMID 11585840, 33665565]; NUB1 [HINT, HPRD, Lit-BM-17; PMID 11585840, 16171779, 22434192]; PLSCR1 [Cui2007, Wang]; PSMA1 [Macrophage, Wang; PMID 15653075, 9620878, 9741626]; PSMA2 [HINT, Macrophage, SPIKE, Wang; PMID 16990800, 35271311, 15653075, 9620878, 9741626]; PSMA3 [Macrophage, SPIKE, Wang; PMID 15653075, 9620878, 9741626, 16990800]; PSMA4 [Macrophage, Wang; PMID 15653075, 9620878, 9741626]; PSMA5 [HINT, IntAct, Macrophage, SPIKE, Wang; PMID 16990800, 29426014, 35271311, 15653075, 9620878, 9741626]; PSMA6 [HINT, Macrophage, SPIKE, Wang; PMID 16990800, 35271311, 15653075, 9620878, 9741626]; PSMA7 [HINT, Macrophage, SPIKE, Wang; PMID 16990800, 35271311, 15653075, 9620878, 9741626]; PSMB1 [HINT, Macrophage, SPIKE, Wang; PMID 16990800, 35271311, 9620878, 9741626]; PSMB10 [Macrophage, Wang; PMID 15653075]; PSMB2 [HINT, Macrophage, Wang; PMID 35271311, 35858375, 9620878, 9741626]; PSMB3 [Macrophage, Wang; PMID 15653075, 9620878, 9741626]; PSMB4 [Macrophage, Wang; PMID 15653075, 9620878, 9741626]; PSMB5 [Macrophage, Wang; PMID 9620878, 9741626]; PSMB6 [Macrophage, Wang; PMID 15653075, 9620878, 9741626]; PSMB7 [HINT, Macrophage, SPIKE, Wang; PMID 16990800, 35271311, 15653075, 9620878, 9741626]; PSMB8 [Macrophage, Wang; PMID 15653075, 9620878, 9741626]; PSMB9 [Macrophage, Wang; PMID 15653075]; PSMC1 [HINT, IntAct, Macrophage, SPIKE, Wang; PMID 16990800, 26496610, 33961781, 35271311, 9476896]; PSMC2 [HINT, IntAct, Macrophage, SPIKE, Wang; PMID 16990800, 24429290, 33961781, 35271311, 9476896]
- Binding partners, no direction known: PSMC3 [HINT, Macrophage, SPIKE, Wang; PMID 16990800, 27791164, 28292943, 29636472, 30479383, 32783951, 33961781, 35271311, 35477760, 35858375, 9476896]; PSMC4 [HINT, IntAct, Macrophage, SPIKE, Wang; PMID 16990800, 33961781, 35271311, 9476896]; PSMC5 [HINT, IntAct, Macrophage, SPIKE, Wang; PMID 16990800, 33961781, 35271311, 9476896]; PSMC6 [HINT, IntAct, Macrophage, SPIKE, Wang; PMID 16990800, 30479383, 33961781, 35271311, 9476896]; PSMD1 [HINT, IntAct, Macrophage, SPIKE, Wang; PMID 16990800, 33961781, 35271311, 9476896]; PSMD10 [HINT, IntAct, SPIKE, Wang; PMID 17353931, 33961781, 35271311, 17145710]; PSMD11 [HINT, IntAct, Macrophage, SPIKE, Wang; PMID 16990800, 27342858, 33961781, 35271311, 9476896]; PSMD12 [HINT, IntAct, SPIKE, Wang; PMID 16990800, 33961781, 35271311]; PSMD13 [HINT, IntAct, Macrophage, SPIKE, Wang; PMID 16990800, 17353931, 27342858, 27428775, 27791164, 28292943, 29636472, 30479383, 32783951, 33961781, 35271311, 35477760, 35858375, 9476896]; PSMD14 [HINT, Wang; PMID 26496610, 27342858, 27428775, 27791164, 28292943, 29636472, 30479383, 32783951, 33961781, 35477760, 35858375]; PSMD2 [HINT, IntAct, Lit-BM-17, Macrophage, SPIKE, Wang; PMID 16990800, 33961781, 35271311, 25036637, 24256120, 9476896]; PSMD3 [HINT, IntAct, Macrophage, SPIKE, Wang; PMID 16990800, 33961781, 35271311, 9476896]; PSMD4 [HINT, Lit-BM-17, NetPath; PMID 16990800, 19240029, 28292943, 19931242, 9235903]; PSMD5 [HINT, Macrophage, Wang; PMID 19490896, 33961781, 9476896]; PSMD6 [HINT, IntAct, Macrophage, SPIKE, Wang; PMID 16990800, 17353931, 33961781, 35271311, 9476896, 17145710]; PSMD7 [HINT, Macrophage, Wang; PMID 19615732, 27342858, 27428775, 27791164, 28292943, 28541292, 29636472, 30479383, 32783951, 33961781, 35477760, 35858375, 9476896]; PSMD8 [HINT, Macrophage, SPIKE, Wang; PMID 16990800, 20542005, 22906049, 33961781, 9476896]; RAD23A [BioGRID, DOMINO, HINT, HPRD, HuRI, IntAct, Lit-BM-17, SPIKE; PMID 12970176, 14557549, 10488153, 11827521, 14621999, 16990800, 17408689, 20059542, 29997244, 31467278, 37398436, 32296183, 16105547, 19013454, 16713569]; RAD23B [HINT, HPRD, HuRI, IntAct, Lit-BM-17, SPIKE, Wang; PMID 10488153, 12832454, 14585839, 16990800, 20059542, 32296183, 16713569]; RASSF8 [HPRD, SPIKE; PMID 16189514, 17145710]; RPS27A [DIP, HINT; PMID 16007098, 15826667, 35271311]; SREBF2 [SPIKE; PMID 20936779]; TCF3 [Cui2007, HPRD, Lit-BM-17, NetPath, SPIKE, Wang; PMID 9235903]; UBB [DIP, HINT, HPRD; PMID 16007098, 17662948, 28292943, 30479383, 9488668]; UBC [BioGRID, DIP, HINT, HPRD, InnateDB, IntAct, Lit-BM-17, SPIKE; PMID 12095625, 16222312, 17368669, 8570649, 9488668, 16007098, 12938929, 14585839, 15826667, 16497222, 16799550, 16862145, 19240029, 19285159, 19683493, 19796170, 19798103, 20059542, 20542005, 23314748, 23649778, 24361330, 25666615, 28082312, 28190767, 29966650, 30664872, 31699778, 32157086, 32783951]; UBQLN1 [DOMINO, HINT, HPRD, IntAct, Lit-BM-17, SPIKE, Wang; PMID 17082820, 11827521, 15147878, 16862145, 20059542, 31175912]; UBQLN2 [HINT, HPRD, SPIKE; PMID 20059542, 30664872, 11827521, 16713569]; UCHL5 [HINT, IntAct, SPIKE, Wang; PMID 17139257, 18922472, 19490896, 19615732, 33961781, 35271311]; WNT1 [Cui2007, Wang]

Intercellular roles and location: intracellular
NetPath pathways: Inhibitor of differentiation (ID)